EPS8: pathway-derived functional interactions
Reactome functional interaction network. Organism: Homo sapiens.

- EPS8 acts on [activation] RAB5A, RAC1.
- EPS8 is acted on by [activation] ABL1, EGF, EGFR, OTOG, OTOGL, STRC.
- EPS8 is functionally linked, without direction, to [same complex, shared input] ABI1, BAIAP2, CDC42, SOS1.
- EPS8 is functionally linked, without direction, to [same complex] CAPZA1, CAPZA2, CAPZB, CASK, CDH23, CIB2, CLIC5, EPB41L1, EPB41L3, EPS8L2, ESPN, ESPNL, EZR, FSCN2, GRXCR1, GRXCR2, GSN, LHFPL5, MPP1, MSN, MYH9, MYO15A, MYO1C, MYO3A, MYO3B, MYO7A, PCDH15, PJVK, PLS1, RDX, RIPOR2, SPTAN1, SPTBN1, TMC1, TMC2, TMIE, TPRN, TRIOBP, TWF1, TWF2, USH1C, USH1G, USP6NL, WHRN, XIRP2.